Text mining of the figure suggests these Homo sapiens genes: ATG7, ATG5, ATG12, ATG16L1

Caption: Overview of the two pathways that collect and deliver axonal cargo for degradation in lysosomes. Neurons pose a highly compartmentalized morphology endowed with a dendritic tree, the soma and a very long axon (in orange), and are decorated by many synaptic contacts (inset). Synapses are sites with high turnover rates and metabolic demands, where elements of autophagy, endolysosomal system and proteasomal-mediated degradation are present. Two main degradative pathways exist in axons that deliver cargo to lysosomes (described in the lower box) localized in the soma. In autophagy, autophagosome formation is initiated at distal axons at the phagophore assembly site (PAS). Cargo is sequestered by the phagophore which closes generating autophagosomes that are decorated by the autophagy adaptor LC3b-II. Autophagosomes are retrogradely transported in a dynein-dependent manner to the soma, where they fuse with degradative lysosomes generating autolysosomes. The endolysosomal pathway typically receives cargo from the plasma membrane by clathrin-mediated endocytosis and its fate is decided in early-endosomes (EE), organelles abundant in Rab5. Cargo is recycled back to the plasma membrane via recycling endosomes (RE) or is sent for degradation upon internalization into intraluminal vesicles by the ESCRT complex present in late endosomes (LE) and multivesicular bodies (MVB). EE matures into LE/MVB that are Rab7-positive. Cargo is then degraded in endolysosomes that originate from the fusion of LE/MVB with lysosomes. Amphisomes are generated upon the fusion of LE/MVB with autophagosomes and this is a necessary step for the acquisition of retrograde motors by autophagosomes. Ub ubiquitinated receptors
Paper: Autophagy and the endolysosomal system in presynaptic function. Maria Andres-Alonso, et al. Cell Mol Life Sci. 2021;78(6):2621-2639. PMC8004491, F1
Pathway figure: Two pathways that collect and deliver axonal cargo for degradation in lysosomes
